Pathway figure: Tocochromanol biosynthetic pathway in Arabidopsis including the VTE1-dependent cyclization of PQ-9 into PC-8
Paper: Plastochromanol-8 and tocopherols are essential lipid-soluble antioxidants during seed desiccation and quiescence in Arabidopsis. Laurent Mène-Saffrané, et al. Proc Natl Acad Sci U S A. 2010 Oct 12;107(41):17815-17820. PMC2955118, F1

Caption: Tocochromanol biosynthetic pathway in Arabidopsis including the VTE1-dependent cyclization of PQ-9 into PC-8. vte2-1 eliminates synthesis of compounds in the green box, vte1 eliminates those in the red box, and vte2-1 vte1 eliminates those in the black box. DMPBQ, which does not accumulate in WT seed or leaves, accumulates to high levels in vte1. HGA, homogentisic acid; HPP, p-hydroxyphenylpyruvate; HPPD, HPP dioxygenase; HPT (HST): homogentisate phytyl (or solanesyl) transferase; MPBQ (MSBQ), 2-methyl-6-phytyl(or solanesyl)-1,4-benzoquinol; PP, diphosphate; PDS, phytoene desaturase; SAM, S-adenosylmethionine; C, tocopherol cyclase; TMT, tocopherol methyltransferase.
